# teichoic acid ribitol-phosphate transferase
KEGG ortholog K25651
Symbol: licD3

Reactions catalysed:
  CDP-ribitol + G13196 <=> CMP + G13197 (R12818)

Pathways:
  Teichoic acid biosynthesis (map00552)

Cross-references:
  COG: COG3475

References:
  Denapaite D et al. Biosynthesis of teichoic acids in Streptococcus pneumoniae and closely related species: lessons from genomes. Microb Drug Resist 18:344-58 (2012) PMID:22432701
